SynGO synapse annotation of Ctbp1
GO-CAM causal activity model. Organism: Mus musculus.
Rationale: The authors use an antibody against CtBP1 in immuno electron microscopy to study its localization in cerebellum. CtBP1 was exclusively detected in the presynaptic terminal. The images provided are consistent with an localization at the active zone(Figure 6A-E). Of note, the detection method (secondary conjugated to peroxidase) can give somewhat diffuse signals. The authors test specificity of the antibody using overexpression in HEK cells. A better control is provided by a latter publication (Vaithianathan et.al.), using a CtBP1 knockout.. Experimental description: Brains of adult C57/BL6 mice of mixed sex were used in all biochemical experiments and for preparation of brain slices.
Gene products: Ctbp1

Annotated activities:
1. activity of Ctbp1 [PMID 22745816]
   occurs in: presynaptic active zone cytoplasmic component (part of cerebellum) [PMID 22745816]